Ece1: innate immunity interactions
Curated in InnateDB. Organism: Mus musculus.

- Egr2 interacts with Ece1 (physical association; Ece1 dna). chromatin immunoprecipitation assay, CD4-positive helper T cell, lymphoid tissue, PMID 23548837